MNXR206396: reaction in the MetaNetX namespace

Reaction: 1-acyl-sn-glycerol 3-phosphate(2-) + dodecanoate = 1,2-didodecanoyl-sn-glycerol 3-phosphate + H2O
Not balanced or not checked.
Compounds:
- 1-acyl-sn-glycerol 3-phosphate(2-) (MNXM1563562; vmhM:1ddecg3p), C4H6O7P*, charge -2, SMILES [*]C(=O)OC[C@@H](O)COP(=O)([O-])[O-]
- dodecanoate (MNXM402; chebi:18262), C12H23O2, charge -1, SMILES CCCCCCCCCCCC(=O)[O-]
- 1,2-didodecanoyl-sn-glycerol 3-phosphate (MNXM90509; biggM:pa120), C27H52O8P, charge -1, SMILES CCCCCCCCCCCC(=O)OCC(COP(=O)([O-])O)OC(=O)CCCCCCCCCCC
- H2O (WATER; mnx:WATER), H2O, charge 0, SMILES [H]O[H]

The same reaction in each source database:
- VMH PLIPA2A120: Water + 1,2-didodecanoyl-sn-glycerol 3-phosphate => h + laurate + 1-acyl-sn-glycerol 3-phosphate(2-)
